Transport systems of one family in the Transporter Classification Database ().

UL6 portal protein of 676 aas for entry of DNA into the viral capsid (Newcomb et al. 2001).
  Example: UL6 portal protein of Human herpesvirus 1 (strain 17) (HHV-1) (Human herpes simplex virus 1)
  Substrates: deoxyribonucleic acid
  Protein: UL6 (P10190) - Portal protein - Human herpesvirus 1 (strain 17) (HHV-1) (Human herpes simplex virus 1) - 1 TMS - Virion

Uncharacterized viral protein of 503 aas Human betaherpesvirus 6 (HHV-6)
  Example: UP of Human β-herpesvirus 6 (HHV-6)
  Substrates: deoxyribonucleic acid
  Protein: QFW97346.1 - hypothetical protein - Human betaherpesvirus 6

TSC22 domain family protein 2 isoform X3 of 583 aa
  Example: TSC22 protein of Oryzias latipes
  Protein: XP_020558010.1 - TSC22 domain family protein 2 isoform X3 - Oryzias latipes

Capsid portal protein of 712 aas
  Example: PP of Psittacid herpesvirus 5
  Protein: QFU14596.1 - capsid portal protein - Psittacid herpesvirus 5

Uncharacterized protein of 441 aas. This protein is annotated as a partial sequence from a bacterium. Several fragmentary proteins from bacteria are present in the NCBI protein database that are homologous with the members of this family. Whether these are errors or valid fragments from the sources indicated by the annotations has not been determined.
  Example: UP of Cellulomonas oligotrophica
  Protein: WP_140461085.1 - hypothetical protein, partial - Cellulomonas oligotrophica

ORF43 portal protein of 605 aas. It forms a portal in the viral capsid through which viral DNA is translocated during DNA packaging. It assembles as a dodecamer at a single fivefold axe of the T=16 icosahedric capsid and binds to the molecular motor that translocates the viral DNA, termed terminase, The KSHV icosahedral capsid includes a portal vertex, composed of 12 protein subunits encoded by open reading frame (ORF) 43, which enables packaging and release of the viral genome into the nucleus through the nuclear pore complex (NPC) (Dünn-Kittenplon et al. 2021). ORF43 enables packaging and release of the viral genome into the nucleus through the nuclear pore complex (NPC). Capsid vertex-specific component (CVSC) tegument proteins, which directly mediate docking at the NPCs, are organized on the capsid vertices and are enriched on the portal vertex. The portal vertex of KSHV promotes docking of capsids at nuclear pores (Dünn-Kittenplon et al. 2021). The tegument proteins (e.g., E5LBZ1) directly mediates docking at the NPC.
  Example: ORF43 portal protein of Human herpesvirus 8 (HHV-8) (Kaposi's sarcoma-associated herpesvirus)
  Substrates: deoxyribonucleic acid
  Protein: Q76RH0 - Portal protein - Human herpesvirus 8 (HHV-8) - Virion

VP4 protein of 642 aas
  Example: VP4 of african horse sickness virus
  Protein: AJU57305.1 - VP4 - African horse sickness virus

Name of this entry: The Viral Portal Protein 4 (PPP4) Family (TC 1.W.4).